Phosphatidylethanolamine (cpd11456) in ModelSEED biochemistry

formula C7H12NO8PR2, charge 0, mass 270.0; SMILES *C(=O)OCC(COP(=O)([O-])OCC[NH3+])OC(*)=O

Synonyms: (3-Phosphatidyl)-ethanolamine; (3-Phosphatidyl)ethanolamine; 1-Acyl-2-acyl-sn-glycero-3-phosphoethanolamine; Cephalin; L-1-Phosphatidylethanolamine; O-(1-beta-Acyl-2-acyl-sn-glycero-3-phospho)ethanolamine; phosphatidylethanolamine (B. subtilis); phosphatidylethanolamine, yeast-specific

KEGG C00350; BiGG psetha_BS

Formed in:
- 0.01 ps_BS <=> CO2 + 0.01 Phosphatidylethanolamine (rxn05273)
- H+ + ps_BS <=> CO2 + Phosphatidylethanolamine (rxn06090, EC 4.1.1.65)
- CDPethanolamine + 1,2-Diacyl-sn-glycerol <=> CMP + H+ + Phosphatidylethanolamine (rxn06092, EC 2.7.8.1)
- L-1-Lysophosphatidylethanolamine + Acyl-[acyl-carrier protein] <=> Phosphatidylethanolamine + ACP (rxn06803, EC 2.3.1.40)
- CDPethanolamine + 0.01 1,2-Diacylglycerol, yeast-specific <=> CMP + 0.01 Phosphatidylethanolamine (rxn09549)
- Phosphatidylethanolamine [inside] <=> Phosphatidylethanolamine [outside] (rxn09704)
- 0.02 ps_BS <=> CO2 + 0.02 Phosphatidylethanolamine (rxn13894)
- H2O + CTP + L-Serine + Glycerol-3-phosphate + 2 C <=> 2 CoA + CO2 + PPi + CMP + Phosphatidylethanolamine (rxn33930, EC 2.3.1.15, 2.3.1.51)
- CDPethanolamine + 1,2-Diacyl-sn-glycerol <=> CMP + H+ + Phosphatidylethanolamine (rxn39322)
Consumed in:
- H2O + Phosphatidylethanolamine <=> H+ + Aminoethanol + 1,2-diacyl-sn-glycerol 3-phosphate (rxn06086, EC 3.1.4.4)
- H2O + Phosphatidylethanolamine <=> H+ + Phosphoethanolamine + 1,2-Diacyl-sn-glycerol (rxn06087, EC 3.1.4.3)
- H2O + Phosphatidylethanolamine <=> Carboxylic acid + L-2-Lysophosphatidylethanolamine (rxn06088, EC 3.1.1.4)
- H2O + Phosphatidylethanolamine <=> Carboxylic acid + L-1-Lysophosphatidylethanolamine (rxn06089, EC 3.1.1.32)
- S-Adenosyl-L-methionine + Phosphatidylethanolamine <=> S-Adenosyl-homocysteine + H+ + Phosphatidyl-N-methylethanolamine (rxn06091, EC 2.1.1.17)
- CoA + Phosphatidylethanolamine <=> Acyl-CoA + L-2-Lysophosphatidylethanolamine (rxn06706, EC 2.3.1.23)
- Phosphatidylethanolamine <=> 1,2-Diacyl-sn-glycerol (rxn06999, EC 2.7.-.-)
- L-Serine + Phosphatidylethanolamine <=> Aminoethanol + ps_BS (rxn07254, EC 2.7.8.29)
- S-Adenosyl-L-methionine + 0.01 Phosphatidylethanolamine <=> S-Adenosyl-homocysteine + 0.01 Phosphatidyl-N-methylethanolamine (rxn09543)
- 0.735 Phosphatidylethanolamine + 0.116 Phosphatidylglycerol + 0.149 Cardiolipin <=> 0.8359 generic phospholipid (mass) (rxn12307)
- 0.005603 Ergosterol + 3.2e-05 Lanosterol + 0.000114 Fecosterol + 1.5e-05 Zymosterol + 0.000125 5,7,22,24(28)-Ergostatetraenol + 0.000373 ps_BS + 0.000697 Phosphatidylethanolamine + 0.002884 Lecithin + 0.000781 Triglyceride + 0.001531 1-Phosphatidyl-myo-inositol + 9.6e-05 Episterol + 5.6e-05 4,4-dimethylzymosterol + 0.000812 ergosterol-ester + 6.6e-05 inositol-mannose-P-inositol-P-D-ceramide + 0.000351 inositol-mannose-P-inositol-P-P-ceramide + 0.000206 acyl-acid <=> lipids (rxn12877)
- 0.005155 Ergosterol + 7.4e-05 Lanosterol + 6.8e-05 Fecosterol + 1.5e-05 Zymosterol + 0.000167 5,7,22,24(28)-Ergostatetraenol + 0.000302 ps_BS + 8.3e-05 Phosphatidylethanolamine + 0.00166 Lecithin + 0.003618 Triglyceride + 0.001656 1-Phosphatidyl-myo-inositol + 6.2e-05 Episterol + 4.6e-05 4,4-dimethylzymosterol + 0.004632 ergosterol-ester + 9e-06 inositol-mannose-P-inositol-P-D-ceramide + 7.5e-05 inositol-mannose-P-inositol-P-P-ceramide + 0.000723 acyl-acid <=> lipids (rxn13038)
- H2O + Phosphatidylethanolamine <=> 0.065 Palmitate + 0.01 ocdca + 0.06 fa1 + 0.065 fa11 + 0.165 fa3 + 0.075 fa6 + 0.19 hexadecenoate + 0.125 octadecenoate + acyl-glycerophosphoethanolamine + 0.035 Iso-C13:0 + 0.015 heptadecanoate (n-C17:0) + 0.125 heptadecenoate (n-C17:1) + 0.06 pentadecenoate (n-C15:1) + 0.01 pentadecanoate (n-C15:0) (rxn13738)
- Phosphatidylethanolamine + G00149 <=> 1,2-Diacyl-sn-glycerol + G13044 (rxn34322)
- H2O + Phosphatidylethanolamine <=> H+ + Phosphoethanolamine + 1,2-Diacyl-sn-glycerol (rxn39319)
- H2O + Phosphatidylethanolamine <=> L-2-Lysophosphatidylethanolamine + Fatty acid (rxn39320)
- H2O + Phosphatidylethanolamine <=> L-1-Lysophosphatidylethanolamine + Fatty acid (rxn39321)
- Phosphatidylethanolamine + (GlcN)1(Ino(acyl)-P)1(Man)1 <=> 1,2-Diacyl-sn-glycerol + (GlcN)1(Ino(acyl)-P)1(Man)1(EtN)1(P)1 (rxn39530)
- Phosphatidylethanolamine + (GlcN)1(Ino(acyl)-P)1(Man)4(EtN)1(P)1 <=> 1,2-Diacyl-sn-glycerol + (GlcN)1(Ino(acyl)-P)1(Man)4(EtN)2(P)2 (rxn39532)
- Phosphatidylethanolamine + (GlcN)1(Ino(acyl)-P)1(Man)4(EtN)2(P)2 <=> 1,2-Diacyl-sn-glycerol + (GlcN)1(Ino(acyl)-P)1(Man)4(EtN)3(P)3 (rxn39533)
- Phosphatidylethanolamine + (GlcN)1(Ino(acyl)-P)1(Man)3(EtN)1(P)1 <=> 1,2-Diacyl-sn-glycerol + (GlcN)1(Ino(acyl)-P)1(Man)3(EtN)2(P)2 (rxn39885)